A KEGG ortholog group

Functional classification:
  KEGG Orthology (KO) > Not Included in Pathway or Brite > Unclassified: metabolism > Enzymes with EC numbers
  Enzymes > 1. Oxidoreductases > 1.14  Acting on paired donors, with incorporation or reduction of molecular oxygen > 1.14.15  With reduced iron-sulfur protein as one donor, and incorporation of one atom of oxygen into the other donor > 1.14.15.41  this ortholog

This ortholog is L-tryptophan 4-nitrase.
KEGG ortholog K28016
Symbol: txtE
EC: 1.14.15.41

Cross-references:
  COG: COG2124

References:
  Barry SM et al. Cytochrome P450-catalyzed L-tryptophan nitration in thaxtomin phytotoxin biosynthesis. Nat Chem Biol 8:814-6 (2012) doi:10.1038/nchembio.1048
